Cd68 (MGI:MGI:88342)
GO-CAM causal activity model. Organism: Mus musculus.

Annotated activities:
- Cd68 acts causally upstream of or within obsolete cellular response to organic substance [direct assay: PMID 18497889]